iSynCJ816: Sulfur Cysteine and methionine metabolism
Organism: Synechocystis sp. PCC 6803
1 reaction and 1 gene.
The model file names no subsystems; reactions are grouped by the subsystem or pathway that their identifiers have in BiGG, VMH, KEGG or MetaCyc, so a group may be only a fragment of its pathway.

reaction | equation | compartment | EC | gene rule | PMID
SULR_syn: Ferredoxin-sulfite reductase | 6 Reduced ferredoxin + 8 H+ + Sulfite → 6 Oxidized ferredoxin + 3 H2O + Hydrogen sulfide | cytosol | 1.8.7.1 | sir [SGL_RS03380] | -